MetaCyc pathway: bacteriochlorophyll e biosynthesis

31 reactions in ModelSEED biochemistry, ordered through shared intermediates.

1. rxn04159 | chlorophyllide-a:NADP+ oxidoreductase | NADPH + H+ + Divinyl chlorophyllide a <=> NADP + Chlorophyllide | EC 1.3.1.75
2. rxn41329 | unnamed reaction | Chlorophyllide + 2 Oxidized-ferredoxins <=> 2 H+ + 2 Reduced-ferredoxins | EC 1.3.7.13
3. rxn40615 | unnamed reaction | S-Adenosyl-L-methionine + 12-ethyl-8-isobutylbacteriochlorophyllide d <=> S-Adenosyl-homocysteine + H+ + 12-ethyl-8-isobutylbacteriochlorophyllide c | EC 2.1.1.333
4. rxn44388 | unnamed reaction | H2O + S-Adenosyl-L-methionine + 12-ethyl-8-isobutylbacteriochlorophyllide c <=> L-Methionine + H+ + 5'-Deoxyadenosine + 12-ethyl-71-hydroxy-8-isobutylbacteriochlorophyllide c
5. rxn42828 | unnamed reaction | H2O + S-Adenosyl-L-methionine + 12-ethyl-71-hydroxy-8-isobutylbacteriochlorophyllide c <=> L-Methionine + H+ + 5'-Deoxyadenosine + 12-ethyl-71,71-dihydroxy-8-isobutylbacteriochlorophyllide c
6. rxn40681 | unnamed reaction | 12-ethyl-71,71-dihydroxy-8-isobutylbacteriochlorophyllide c <=> H2O + 12-ethyl-8-isobutylbacteriochlorophyllide e
7. rxn48399 | unnamed reaction | H+ + Farnesyldiphosphate + 12-ethyl-8-isobutylbacteriochlorophyllide e <=> PPi + 12-ethyl-8-isobutylbacteriochlorophyll e
8. rxn41613 | unnamed reaction | (31R)-8,12-diethylbacteriochlorophyllide d <=> H2O + 3V[E,E]-bacteriochlorophyllide d | EC 4.2.1.169
9. rxn40635 | unnamed reaction | S-Adenosyl-L-methionine + 3V[E,E]-bacteriochlorophyllide d <=> S-Adenosyl-homocysteine + H+ + 12-ethyl-8-propyl-3-vinylbacteriochlorophyllide d | EC 2.1.1.332
10. rxn46874 | unnamed reaction | S-Adenosyl-L-methionine + 12-ethyl-8-propyl-3-vinylbacteriochlorophyllide d <=> S-Adenosyl-homocysteine + H+ + 12-ethyl-8-isobutyl-3-vinylbacteriochlorophyllide d
11. rxn44122 | unnamed reaction | 12-ethyl-8-isobutylbacteriochlorophyllide d <=> H2O + 12-ethyl-8-isobutyl-3-vinylbacteriochlorophyllide d
12. rxn44224 | unnamed reaction | NADPH + H+ => NADP + Chlorophyllide | EC 1.3.1.75
13. rxn45251 | unnamed reaction | H2O + Chlorophyllide <=> CO2 + Methanol + 3V[E,M]-bacteriochlorophyllide d | EC 3.1.1.100
14. rxn43512 | unnamed reaction | S-Adenosyl-L-methionine + 3V[E,M]-bacteriochlorophyllide d <=> S-Adenosyl-homocysteine + H+ + 3V[E,E]-bacteriochlorophyllide d | EC 2.1.1.331
15. rxn44429 | unnamed reaction | 12-ethyl-8-propylbacteriochlorophyllide d <=> H2O + 12-ethyl-8-propyl-3-vinylbacteriochlorophyllide d
16. rxn45172 | unnamed reaction | S-Adenosyl-L-methionine + (31R)-8,12-diethylbacteriochlorophyllide d <=> S-Adenosyl-homocysteine + H+ + (31R)-8,12-diethylbacteriochlorophyllide c
17. rxn44418 | unnamed reaction | H2O + S-Adenosyl-L-methionine + (31R)-8,12-diethylbacteriochlorophyllide c <=> L-Methionine + H+ + 5'-Deoxyadenosine + (31R)-8,12-diethyl-71-hydroxybacteriochlorophyllide c
18. rxn40823 | unnamed reaction | H2O + S-Adenosyl-L-methionine + (31R)-8,12-diethyl-71-hydroxybacteriochlorophyllide c <=> L-Methionine + H+ + 5'-Deoxyadenosine + (31R)-8,12-diethyl-71,71-dihydroxybacteriochlorophyllide c
19. rxn43457 | unnamed reaction | (31R)-8,12-diethyl-71,71-dihydroxybacteriochlorophyllide c <=> H2O + (31R)-8,12-diethylbacteriochlorophyllide e
20. rxn45074 | unnamed reaction | H+ + Farnesyldiphosphate + (31R)-8,12-diethylbacteriochlorophyllide e <=> PPi + (31R)-8,12-diethylbacteriochlorophyll e
21. rxn46949 | unnamed reaction | S-Adenosyl-L-methionine + 12-ethyl-8-propylbacteriochlorophyllide d <=> S-Adenosyl-homocysteine + H+ + 12-ethyl-8-propylbacteriochlorophyllide c
22. rxn46222 | unnamed reaction | H2O + S-Adenosyl-L-methionine + 12-ethyl-8-propylbacteriochlorophyllide c <=> L-Methionine + H+ + 5'-Deoxyadenosine + 12-ethyl-71-hydroxy-8-propylbacteriochlorophyllide c
23. rxn40940 | unnamed reaction | H2O + S-Adenosyl-L-methionine + 12-ethyl-71-hydroxy-8-propylbacteriochlorophyllide c <=> L-Methionine + H+ + 5'-Deoxyadenosine + 12-ethyl-71,71-dihydroxy-8-propylbacteriochlorophyllide c
24. rxn42940 | unnamed reaction | 12-ethyl-71,71-dihydroxy-8-propylbacteriochlorophyllide c <=> H2O + 12-ethyl-8-propylbacteriochlorophyllide e
25. rxn42655 | unnamed reaction | H+ + Farnesyldiphosphate + 12-ethyl-8-propylbacteriochlorophyllide e <=> PPi + 12-ethyl-8-propylbacteriochlorophyll e
26. rxn47233 | unnamed reaction | (31R)-8-ethyl-12-methylbacteriochlorophyllide d <=> H2O + 3V[E,M]-bacteriochlorophyllide d
27. rxn47469 | unnamed reaction | S-Adenosyl-L-methionine + (31R)-8-ethyl-12-methylbacteriochlorophyllide d <=> S-Adenosyl-homocysteine + H+ + (31R)-8-ethyl-12-methylbacteriochlorophyllide c
28. rxn40675 | unnamed reaction | H2O + S-Adenosyl-L-methionine + (31R)-8-ethyl-12-methylbacteriochlorophyllide c <=> L-Methionine + H+ + 5'-Deoxyadenosine + (31R)-8-ethyl-71-12-methylbacteriochlorophyllide c
29. rxn48325 | unnamed reaction | H2O + S-Adenosyl-L-methionine + (31R)-8-ethyl-71-12-methylbacteriochlorophyllide c <=> L-Methionine + H+ + 5'-Deoxyadenosine + (31R)-8-ethyl-71,71-dihydroxy-12-methylbacteriochlorophyllide c
30. rxn45800 | unnamed reaction | (31R)-8-ethyl-71,71-dihydroxy-12-methylbacteriochlorophyllide c <=> H2O + (31R)-8-ethyl-12-methylbacteriochlorophyllide e
31. rxn44171 | unnamed reaction | H+ + Farnesyldiphosphate + (31R)-8-ethyl-12-methylbacteriochlorophyllide e <=> PPi + (31R)-8-ethyl-12-methylbacteriochlorophyll e

Classes: Chlorophyll Biosynthesis; Porphyrin Compound Biosynthesis; Cofactor, Prosthetic Group, Electron Carrier, and Vitamin Biosynthesis